# Mivacurium
KEGG compound C07550

Properties:
- Formula: C58H80N2O14
- Exact mass: 1028.5610
- Mol weight: 1029.26

Pathways:
- Nicotinic cholinergic receptor antagonists (map07221)

Cross-references:
- CAS: 106791-40-6
- PubChem: 9753
- NIKKAJI: J283.273I
